Caption: Metabolic pathway for BE production within C. pasteurianum GL11. Dotted arrows indicate deletion of the pathway
Paper: Comprehensive investigations of biobutanol production by a non-acetone and 1,3-propanediol generating Clostridium strain from glycerol and polysaccharides. Fengxue Xin, et al. Biotechnol Biofuels. 2016;9:220. PMC5069857, F6
Pathway figure: Metabolic pathway for BE production within C
